Signaling pathways leading to pseudohyphal growth
Central Roles of Small GTPases in the Development of Cell Polarity in Yeast and Beyond. Hay-Oak Park, et al. Microbiol Mol Biol Rev. 2007 Mar;71(1):48-96. PMC1847380, F14

Signaling pathways leading to pseudohyphal growth. Nitrogen starvation is sensed by Ras2, which controls the expression of the cell surface flocculin Flo11 via two distinct pathways, the cAMP-dependent PKA pathway (in blue) (AC, adenylyl cyclase) and the MAPK pathway (in green). PKA activates the transcriptional activator Flo8 and inactivates the transcriptional repressor Sfl1, both of which contribute to the increased expression of Flo11. Ras2 somehow activates Cdc42, which activates the MAPK cascade via its effector, Ste20. The MAP kinase Kss1 inactivates the repressors Dig1 and Dig2, thereby allowing Ste12 and Tec1 to activate the expression of Flo11 as well as of other proteins involved in cell elongation. As in budding and mating, Cdc42 regulates polarized actin organization via its effectors (in red), thereby contributing to the elongated cell morphology. In response to the nitrogen starvation signal, Sok2 negatively regulates the expression of the transcription factors Phd1 and Swi5, which activate Flo11 expression directly or via the daughter cell-specific transcription factor Ash1. The two transcription factors Swi5 and Ace2 activate the expression of the endoglucanase Egt2 and the endochitinase Cts1. Decreased expression of these key enzymes that are required for cell separation after cytokinesis causes cell attachment during filamentous growth.

Candidate Homo sapiens genes, from OCR of the figure and alias matching: CDC42, ACE2, SWI5
